Synthetic view of the p53 pathway
TP53 Mutations in Nonsmall Cell Lung Cancer. Akira Mogi, et al. J Biomed Biotechnol. 2011;2011:583929. PMC3035360, F1

A synthetic view of the p53 pathway. Mutant p53 exerts new oncogenic activities, so-called “gain-of-function” (GOF) activities, which can contribute actively to various stages of tumor progression, including distant metastases, and to increased resistance to anticancer treatments.

Text mining of the figure suggests these Homo sapiens genes: MYC, E2F1, PML, ID4, PLK2, PIN1, MDM2, BAX
